Organism: Escherichia coli O6:H1 (strain CFT073 / ATCC 700928 / UPEC)

Sub-pathway: AMP from IMP
Step 1 of 2: Adenylosuccinate synthetase, gene purA (c5261), UniProt P0A7D5, EC 6.3.4.4
  IMP + L-aspartate + GTP = N(6)-(1,2-dicarboxyethyl)-AMP + GDP + phosphate + 2 H(+) [RHEA:15753]
  Cofactors: Mg(2+)
  Location: Cytoplasm
  Function: Plays an important role in the de novo pathway of purine nucleotide biosynthesis. Catalyzes the first committed step in the biosynthesis of AMP from IMP.
  Evidence for the pathway: by sequence model
Step 2 of 2: Adenylosuccinate lyase, gene purB (c1510), UniProt P0AB90, EC 4.3.2.2
  N(6)-(1,2-dicarboxyethyl)-AMP => fumarate + AMP [RHEA:16853]
  (2S)-2-[5-amino-1-(5-phospho-beta-D-ribosyl)imidazole-4-carboxamido]succinate => 5-amino-1-(5-phospho-beta-D-ribosyl)imidazole-4-carboxamide + fumarate [RHEA:23920]

Pathway: AMP biosynthesis via de novo pathway (purine metabolism) in Escherichia coli O6:H1 (strain CFT073 / ATCC 700928 / UPEC).
